Organism: Homo sapiens

Steps in order:

Reaction 1: Dab2 is recruited to the junctional plaques
Dab2 is recruited to Cx43-based GJs possibly through a direct interaction between its N-terminal phosphotyrosine binding (PTB) domain and a putative XPXY internalization motif found in the C-terminal tail of Cx43 as well as a number of other connexin family members (Piehl et al., 2007).The distal portion of Dab2 on its opposite end binds the globular N-terminal domain of clathrin heavy chains (Piehl et al., 2007).
Reaction: DAB2 + planar gap junction plaques => planar gap junction plaques associated with Dab2
Location: plasma membrane
Where:
  planar gap junction plaques = complex of F-actin, gap junction plaque, AP2M1, Clathrin
  gap junction plaque = complex of 10 Junctional channel
  Junctional channel = complex of 2 Hemi-channels
  Hemi-channels = any of Connexin 43 hemi-channel
  Connexin 43 hemi-channel = complex of 6 GJA1
  Clathrin = complex of Clathrin light chains, Clathrin heavy chain
  Clathrin light chains = any of CLTA, CLTB
  Clathrin heavy chain = any of CLTCL1, CLTC
  planar gap junction plaques associated with Dab2 = complex of DAB2, planar gap junction plaques
References, PMID: 17108328
Leads to: step 2

Reaction 2: Dynamin is recruited to the gap junction plaque
The GTPase dynamin, which functions in the completion of vesicle budding localizes in Cx43-based GJs and especially invaginating plaques and AGJ vesicles (Piehl et al., 2007).
Reaction: Dynamin + planar gap junction plaques associated with Dab2 => Planar gap junction plaques associated with Dab2 and Dynamin
Location: plasma membrane
Where:
  Dynamin = any of DNM1, DNM2
  Planar gap junction plaques associated with Dab2 and Dynamin = complex of Dynamin, planar gap junction plaques associated with Dab2
References, PMID: 17108328
Leads on, in another pathway, to: Internalization of gap junction plaques

Participating genes (9): AP2M1, CLTA, CLTB, CLTC, CLTCL1, DAB2, DNM1, DNM2, GJA1

These steps make up the pathway: Formation of annular gap junctions
Reactome R-HSA-196025

Part of: Gap junction degradation

Gap junction plaque internalization and the disruption cell communication requires a reorganization of Cx molecular interactions. Proteins including Dab-2, AP-2, Dynamin and Myosin VI associate with gap junction plaques permitting the internalisation of plaques after clathrin association (Piehl et al., 2007). Until now, two kinds of annular gap junctions have been described. The first is a small vesicle like structure which permits gap junction plaque renewal without arrest of functionality (Jordan et al., 2001). The second is a large annular structure, composed primarily of the junctional plaques of two adjacent cells (Jordan et al., 2001; Segretain et al., 2004).
References, PMID: 17108328, 15194225, 11171382, 16195341, 15492000